# D-tagatose-1,6-bisphosphate aldolase subunit GatZ (gene GATZ, UniProt Q5PL82, HMDBP13241)

Organism: Salmonella enterica subsp. enterica serovar Paratyphi A str. ATCC 9150
Specific function: Component of the tagatose-1,6-bisphosphate aldolase GatYZ that is required for full activity and stability of the Y subunit. Could have a chaperone-like function for the proper and stable folding of GatY. When expressed alone, GatZ does not show any aldolase activity. Is involved in the catabolism of galactitol.
Domains: GatZ_KbaZ-like (PF08013)

## Pathways
D-tagatose 6-phosphate degradation; Galactose metabolism (map00052)

## Gene Ontology
Biological process: D-tagatose 6-phosphate catabolic process; galactitol catabolic process
Molecular function: catalytic activity

## References
PMID 15531882